Monosomy 3 Is Linked to Resistance to MEK Inhibitors in Uveal Melanoma
Monosomy 3 Is Linked to Resistance to MEK Inhibitors in Uveal Melanoma. Svenja Mergener, et al. Int J Mol Sci. 2021 Jul;22(13):6727. PMC8269285, F10

eIF2 signaling pathway. Ingenuity pathway analysis shows upregulated genes in shades of red and downregulated genes in shades of green in BAP1-mutated UVM-TCGA tumors.

Possible Homo sapiens genes, matched automatically to the figure's text: ATF3, VEGFA, MAL, F2, AN, REST
Possible Mus musculus genes, matched automatically to the figure's text: Ad, Atf3, Vegfa, Mal, It, F2, Rest
